The effects of CLN3, flupirtine, retigabine, and benzyl (compound 5) or allyl (compound 6) carbamate derivatives on ceramide synthesis and intrinsic/extrinsic apoptotic pathways
Flupirtine derivatives as potential treatment for the neuronal ceroid lipofuscinoses. Joelle Makoukji, et al. Ann Clin Transl Neurol. 2018 Sep;5(9):1089-1103. PMC6144451, F7

Schematic representation of the effects of CLN3, flupirtine, retigabine, and benzyl (compound 5) or allyl (compound 6) carbamate derivatives on ceramide synthesis and intrinsic/extrinsic apoptotic pathways. Schematic representation of sphingolipid synthetic pathways and apoptotic events. The sites of action of the various sphingolipid synthesis enzymes and the location of the CLN3 action are indicated. Enzymes downregulated are shown in pink. Apoptosis extrinsic and intrinsic pathways are indicated. Each requires specific triggering signals to begin an energy‐dependent cascade of molecular events. Each pathway activates its own initiator caspase (caspase 8 or 9), which in turn activates executioner caspase 3. The execution pathway results in cell shrinkage, chromatin condensation, formation of cytoplasmic blebs and apoptotic bodies and ultimate phagocytosis of apoptotic bodies by adjacent parenchymal cells, neoplastic cells, or macrophages. Arrows indicate activation. Red T bar indicates inhibition. CLN3: Ceroid Lipofuscinosis, Neuronal 3; CERS2: Ceramide Synthase 2; CERS6: Ceramide Synthase 6; DEGS2: Delta 4‐Desaturase, Sphingolipid 2; SMPD1: Sphingomyelin Phosphodiesterase 1. FADD: FAS‐associated death domain; BAK: Bcl‐2 antagonist/killer‐1; BAX: BCL‐2‐associated X protein; BCL‐2: B‐cell lymphoma 2.

Automatic matches of the figure's words to Homo sapiens gene names (unchecked): FAS, FADD, BAX, CERS2, CERS6, CLN3, DEGS2, SMPD1
Automatic matches of the figure's words to Mus musculus gene names (unchecked): Fas, Fadd, Bax, Cers2, Cers6, Cln3, Degs2, Smpd1
